Pathway: L-threonine degradation via oxydo-reductase pathway
Organism: Thermococcus onnurineus (strain NA1)

Class: Amino-acid degradation

Sub-pathway: glycine from L-threonine
Step 1 of 2: L-threonine 3-dehydrogenase, gene tdh (TON_0397), UniProt B6YTJ5, EC 1.1.1.103
  L-threonine + NAD(+) = (2S)-2-amino-3-oxobutanoate + NADH + H(+) [RHEA:13161]
  Cofactors: Zn(2+)
  Location: Cytoplasm
  Evidence for the pathway: by sequence model
